3-deoxy-D-manno-octulosonate biosynthesis in Pseudomonas fluorescens (strain SBW25)

Class: Carbohydrate biosynthesis

Sub-pathway: 3-deoxy-D-manno-octulosonate from D-ribulose 5-phosphate
Step 2 of 3: 2-dehydro-3-deoxyphosphooctonate aldolase, gene kdsA (PFLU_1290), UniProt C3K6H5, EC 2.5.1.55
  D-arabinose 5-phosphate + phosphoenolpyruvate + H2O = 3-deoxy-alpha-D-manno-2-octulosonate-8-phosphate + phosphate [RHEA:14053]
  Location: Cytoplasm
  Evidence for the pathway: by sequence model
